Pathway figure: GLI proteins are regulated by PKA
Paper: Biochemical mechanisms of vertebrate hedgehog signaling. Jennifer H. Kong, et al. Development. 2019 May 15;146(10):dev166892. PMC6550017, F5
Text mining of the figure suggests these Homo sapiens genes: GPR161, SMO, GRK2, GRK3, ARHGAP36

Caption: GLI proteins are regulated by PKA. PKA is a conserved inhibitor of GLI proteins, and the strength of HH signaling is inversely correlated with the activity of PKA in cells. The pathway regulating cAMP levels and PKA activity in cells is shown: proteins that increase PKA activity (red background) inhibit HH signaling, whereas those that decrease PKA activity (green background) enhance HH signaling. Among positive regulators of signaling, GPCRs coupled to Gαi reduce cAMP synthesis by inhibiting AC, phosphodiesterases (PDEs) hydrolyze cAMP and ARHGAP36 inhibits PKA. GPCRs coupled to Gαs, such as GPR161, inhibit signaling by increasing cAMP synthesis by AC. The kinases GRK2 and GRK3 are strong positive regulators that may function either by downregulating GPCRs coupled to Gαs or by directly promoting SMO activity. The mechanism by which SMO antagonizes the PKA axis is not clear (dashed arrows with ‘?’), but may involve direct activation of Gαi, inhibition of a Gαs-coupled GPCR or activation of a Gαi-coupled GPCR. PKA is composed of catalytic (C) and regulatory (R) subunits.
